HOMER2 mutation
KEGG variant 9455v1, Homo sapiens
Type: Loss of function
Gene: HOMER2  homer protein homolog 2 isoform 2

[Variations]
- mutations; OmimVar: 604799

[Networks]
- Neuroactive ligand signaling (nt06544)

[Diseases]
- Deafness, autosomal dominant (H00604)

[References]
- Lu X et al. Whole exome sequencing identified a second pathogenic variant in HOMER2 for autosomal dominant non-syndromic deafness. Clin Genet 94:419-428 (2018) PMID:30047143
